Pathway figure: The pathway of meiotic recombination
Paper: Connecting by breaking and repairing: mechanisms of DNA strand exchange in meiotic recombination. Christopher L Sansam, et al. FEBS J. 2015 Jul;282(13):2444-2457. PMC4573575, Figure 2
Candidate Homo sapiens genes, from OCR of the figure and alias matching: DMC1, RAD51, ENG

Caption: The pathway of meiotic recombination. Copies of homologous chromosomes are represented in red and blue. HR proceeds by two pathways: synthesis-dependent strand annealing (SDSA) and double-strand break repair (DSBR). While SDSA only produces non-crossovers, the second DSB end is captured during DSBR. After DNA synthesis and ligation, Holliday junctions are formed whose resolution results in formation of mostly crossovers and a small proportion of non-crossovers. Formation of both crossovers and non-crossovers between homolog chromatids is shown. Although use of the homologous chromatids is favored during meiotic recombination, final genetic products of recombination may also be generated using sister chromatids as DNA repair templates.
